Organism: Homo sapiens
Source: PhosphoSitePlus regulatory sites

Modified sites with a known effect (2):
- R21 monomethylation: SRTRDLVrAGVLKEK | domain MRP-S23 | function: protein degradation; ubiquitination | process: carcinogenesis, induced; cell motility, induced | note: promote degradation to a low level; promotes breast cancer metastasis,  OXPHOS inhibition, mtROS production, | PMID 33927350
- K108 dimethylation: EKYTELQkLGETDEE | function: protein degradation; ubiquitination | process: cell motility, induced | note: promote degradation to a low level | PMID 33927350

Protein: MRPS23 (mitochondrial ribosomal protein S23)
Protein type: Mitochondrial; Ribosomal; Translation
UniProt: Q9Y3D9
